The Putative Na-independent Organic Solute Carrier Protein (OSCP1) Family (TC 9.B.68)
============================================================

Transporter Classification Database family. Class 9: Incompletely Characterized Transport Systems; subclass 9.B: Putative transport proteins.

Kobayashi et al. (2005) reported the isolation of a novel organic solute carrier from a human placenta cDNA library. The 379 aas protein has an N-terminal hydrophobic peak but otherwise appears hydrophilic. When expressed in Xenopus laevis oocytes, high-affinity transport of PAH and TEA (see below) was observed. Because of its hydrophilic nature, it seems possible that it stimulated uptake via endogenous frog transporters.